Ketimine reductase mu-crystallin (gene CRYM, UniProt Q28488, HMDBP12074); also called CDK108, NADP-regulated thyroid-hormone-binding protein

Organism: Macropus fuliginosus
EC: 1.5.1.25, 1.5.1.1
Specific function: Specifically catalyzes the reduction of imine bonds in brain substrates that may include cystathionine ketimine (CysK) and lanthionine ketimine (LK). Binds thyroid hormone which is a strong reversible inhibitor. Presumably involved in the regulation of the free intracellular concentration of triiodothyronine and access to its nuclear receptors (By similarity). Major component of eye lens in marsupials.
Domains: OCD_Mu_crystall (PF02423)

Associated metabolites:
Lanthionine

Gene Ontology:
Cellular component: cytoplasm
Molecular function: structural constituent of eye lens; thiomorpholine-carboxylate dehydrogenase activity

References:
PMID 1384048